Curated chemical-gene interactions, Comparative Toxicogenomics Database (part 2 of 2)
Organism: Rattus norvegicus

- the compound inhibits the reaction [Norepinephrine results in increased expression of SERPINH1 mRNA] (PMID 10722803)
- the compound inhibits the reaction [Norepinephrine results in increased expression of SERPINH1 protein] (PMID 10722803)
- acetovanillone promotes the reaction [the compound inhibits the reaction [Cadmium Chloride results in decreased expression of SIRT1 mRNA]] (PMID 37002251)
- the compound inhibits the reaction [Cadmium Chloride results in decreased expression of SIRT1 mRNA] (PMID 37002251)
- the compound promotes the reaction [acetovanillone inhibits the reaction [Cadmium Chloride results in decreased expression of SIRT1 mRNA]] (PMID 37002251)
- the compound inhibits the reaction [Carbon Tetrachloride results in decreased expression of SMAD7 protein] (PMID 30254303)
- the compound inhibits the reaction [Isoproterenol results in decreased expression of and results in decreased activity of SOD1 protein] (PMID 25496245)
- the compound inhibits the reaction [Doxorubicin results in decreased expression of SOD2 protein] (PMID 26036690)
- the compound inhibits the reaction [Ethanol results in increased expression of SREBF1 mRNA] (PMID 22413959)
- the compound inhibits the reaction [Arginine results in increased expression of STAT1 protein] (PMID 32569593)
- [Irbesartan co-treated with the compound] results in decreased expression of TFPI mRNA (PMID 21229253)
- [Irbesartan co-treated with the compound] results in decreased expression of TFPI protein (PMID 21229253)
- the compound inhibits the reaction [Carbon Tetrachloride results in increased expression of TGFB1 protein] (PMID 30254303)
- the compound inhibits the reaction [Ethanol results in increased expression of TGFB1 mRNA] (PMID 22413959)
- the compound inhibits the reaction [Ethanol results in increased expression of TGFB1 protein] (PMID 22413959)
- the compound inhibits the reaction [Sodium, Dietary results in increased expression of TGFB1 mRNA] (PMID 11682445)
- the compound inhibits the reaction [Ethanol results in increased expression of TH protein] (PMID 22413959)
- the compound inhibits the reaction [Ethanol results in increased expression of TIMP1 mRNA] (PMID 22413959)
- the compound inhibits the reaction [Ethanol results in increased expression of TIMP1 protein] (PMID 22413959)
- acetovanillone promotes the reaction [the compound inhibits the reaction [Cadmium Chloride results in increased expression of TLR4 protein]] (PMID 37002251)
- the compound inhibits the reaction [Cadmium Chloride results in increased expression of TLR4 protein] (PMID 37002251)
- the compound promotes the reaction [acetovanillone inhibits the reaction [Cadmium Chloride results in increased expression of TLR4 protein]] (PMID 37002251)
- acetovanillone promotes the reaction [the compound inhibits the reaction [Cadmium Chloride results in increased expression of TNF protein]] (PMID 37002251)
- the compound inhibits the reaction [Arginine results in increased expression of TNF protein] (PMID 32569593)
- the compound inhibits the reaction [Aspirin results in increased expression of TNF protein] (PMID 32295429)
- the compound inhibits the reaction [Cadmium Chloride results in increased expression of TNF protein] (PMID 37002251)
- the compound inhibits the reaction [Doxorubicin results in increased expression of TNF protein] (PMID 26036690)
- the compound inhibits the reaction [Ethanol results in increased expression of TNF mRNA] (PMID 22413959)
- the compound inhibits the reaction [Ethanol results in increased expression of TNF protein] (PMID 22413959)
- the compound inhibits the reaction [Potassium Dichromate results in increased expression of TNF protein] (PMID 25245570)
- the compound promotes the reaction [acetovanillone inhibits the reaction [Cadmium Chloride results in increased expression of TNF protein]] (PMID 37002251)
- the compound inhibits the reaction [Potassium Dichromate results in increased expression of TP53 protein] (PMID 25245570)
- the compound inhibits the reaction [Carbon Tetrachloride results in increased expression of VIM protein] (PMID 30254303)
- the compound inhibits the reaction [Streptozocin results in increased expression of VIM protein] (PMID 12140129)

Effects on cell and tissue processes:
- the compound inhibits the reaction [Arginine results in increased alpha-amylase activity], in Serum (PMID 32569593)
- the compound inhibits the reaction [Doxorubicin results in increased apoptotic DNA fragmentation], in Myocytes, Cardiac, Cell Line (PMID 15380674)
- the compound inhibits the reaction [Doxorubicin results in increased apoptotic process], in Myocytes, Cardiac, Cell Line (PMID 15380674)
- the compound results in decreased apoptotic process, in Myocardium (PMID 20452391)
- the compound results in decreased apoptotic process, in Myocytes, Cardiac (PMID 12973927, 16759520)
- the compound results in decreased apoptotic process, in Kidney (PMID 20452391)
- the compound results in increased apoptotic process, in Neuroglia, Cell Line, Tumor (PMID 20198329)
- the compound inhibits the reaction [Isoproterenol results in decreased catalase activity], in Plasma (PMID 25496245)
- the compound results in decreased cell cycle, in Neuroglia, Cell Line, Tumor (PMID 20198329)
- the compound results in decreased cell death, in Brain, Neurons, Cells, Cultured (PMID 15127885)
- Dipyridamole promotes the reaction [the compound results in decreased cell death], in Brain, Neurons, Cells, Cultured (PMID 15127885)
- Vitamin E promotes the reaction [the compound results in decreased cell death], in Brain, Neurons, Cells, Cultured (PMID 15127885)
- the compound inhibits the reaction [EDN1 protein results in increased cell population proliferation], in Aorta, Muscle, Smooth, Vascular, Cells (PMID 7679155)
- the compound inhibits the reaction [PDGFA protein results in increased cell population proliferation], in Aorta, Muscle, Smooth, Vascular, Cells (PMID 7679155)
- the compound inhibits the reaction [PDGFB protein results in increased cell population proliferation], in Aorta, Muscle, Smooth, Vascular, Cells (PMID 7679155)
- the compound results in decreased cell population proliferation, in Carotid Arteries (PMID 8327499)
- the compound inhibits the reaction [Potassium Dichromate results in increased cellular response to DNA damage stimulus], in Kidney (PMID 25245570)
- the compound inhibits the reaction [Isoproterenol results in increased creatine kinase activity], in Plasma (PMID 25496245)
- the compound inhibits the reaction [Potassium Dichromate results in decreased cytochrome-c oxidase activity], in Kidney (PMID 25245570)
- the compound inhibits the reaction [[Aspirin results in increased detection of oxidative stress] which results in increased abundance of 4-hydroxy-2-nonenal], in Gastric Mucosa (PMID 32295429)
- the compound inhibits the reaction [[Aspirin results in increased detection of oxidative stress] which results in increased abundance of Malondialdehyde], in Gastric Mucosa (PMID 32295429)
- the compound inhibits the reaction [[Aspirin results in increased detection of oxidative stress] which results in increased protein oxidation], in Gastric Mucosa (PMID 32295429)
- the compound inhibits the reaction [Potassium Dichromate results in decreased glutathione biosynthetic process], in Kidney (PMID 25245570)
- the compound inhibits the reaction [[Arginine affects glutathione metabolic process] which results in decreased abundance of Glutathione], in Pancreas (PMID 32569593)
- the compound inhibits the reaction [[Aspirin affects glutathione metabolic process] which results in decreased abundance of Glutathione], in Gastric Mucosa (PMID 32295429)
- the compound inhibits the reaction [Potassium Dichromate results in decreased glutathione transferase activity], in Kidney (PMID 25245570)
- acetovanillone promotes the reaction [the compound inhibits the reaction [Cadmium Chloride results in increased lactate dehydrogenase activity]], in Blood, Serum (PMID 37002251)
- the compound inhibits the reaction [Cadmium Chloride results in increased lactate dehydrogenase activity], in Blood, Serum (PMID 37002251)
- the compound promotes the reaction [acetovanillone inhibits the reaction [Cadmium Chloride results in increased lactate dehydrogenase activity]], in Blood, Serum (PMID 37002251)
- acetovanillone promotes the reaction [the compound inhibits the reaction [Cadmium Chloride results in increased L-aspartate:2-oxoglutarate aminotransferase activity]], in Blood, Serum (PMID 37002251)
- the compound inhibits the reaction [Cadmium Chloride results in increased L-aspartate:2-oxoglutarate aminotransferase activity], in Blood, Serum (PMID 37002251)
- the compound inhibits the reaction [Cadmium Chloride results in decreased leukocyte homeostasis], in Blood (PMID 37002251)
- the compound inhibits the reaction [Aspirin results in increased leukocyte migration involved in inflammatory response], in Stomach (PMID 32295429)
- the compound inhibits the reaction [Arginine results in increased lipase activity], in Serum (PMID 32569593)
- the compound inhibits the reaction [[Arginine affects lipid catabolic process] which results in increased abundance of Malondialdehyde], in Pancreas (PMID 32569593)
- the compound results in decreased lipid catabolic process, in Adipose Tissue, White (PMID 15741261)
- acetovanillone promotes the reaction [the compound inhibits the reaction [Cadmium Chloride results in increased lipid oxidation]], in Heart (PMID 37002251)
- the compound inhibits the reaction [Cadmium Chloride results in increased lipid oxidation], in Heart (PMID 37002251)
- the compound inhibits the reaction [Doxorubicin results in increased lipid oxidation], in Heart (PMID 26036690)
- the compound promotes the reaction [acetovanillone inhibits the reaction [Cadmium Chloride results in increased lipid oxidation]], in Heart (PMID 37002251)
- the compound results in decreased lipid oxidation, in Aorta, Muscle, Smooth, Vascular (PMID 25464244)
- [the compound results in decreased lipid oxidation] which results in decreased abundance of Malondialdehyde, in Aorta, Muscle, Smooth, Vascular (PMID 25464244)
- the compound inhibits the reaction [Cadmium Chloride results in decreased lymphocyte homeostasis], in Blood (PMID 37002251)
- the compound promotes the reaction [acetovanillone inhibits the reaction [Cadmium Chloride results in decreased lymphocyte homeostasis]], in Blood (PMID 37002251)
- the compound inhibits the reaction [Acetaminophen results in increased membrane lipid catabolic process], in Liver (PMID 16156951)
- the compound inhibits the reaction [adenosine diphosphate-ferric chelate results in increased membrane lipid catabolic process], in Mitochondria, Liver (PMID 11082437)
- the compound inhibits the reaction [Chlorpromazine results in increased membrane lipid catabolic process], in Prosencephalon (PMID 12010767)
- the compound inhibits the reaction [Ferrous Compounds results in increased membrane lipid catabolic process], in Brain (PMID 1357162)
- the compound inhibits the reaction [Haloperidol results in increased membrane lipid catabolic process], in Prosencephalon (PMID 12010767)
- the compound results in decreased membrane lipid catabolic process, in Brain (PMID 1440712)
- the compound results in decreased membrane lipid catabolic process, in Cerebellum, Neurons, Cells, Cultured (PMID 1440712)
- the compound inhibits the reaction [AGT protein results in increased mitotic cell cycle], in Aorta, Muscle, Smooth, Vascular, Cells (PMID 7679155)
- the compound inhibits the reaction [EDN1 protein results in increased mitotic cell cycle], in Aorta, Muscle, Smooth, Vascular, Cells (PMID 7679155)
- the compound inhibits the reaction [EGF protein results in increased mitotic cell cycle], in Aorta, Muscle, Smooth, Vascular, Cells (PMID 7679155)
- the compound inhibits the reaction [F2 protein results in increased mitotic cell cycle], in Aorta, Muscle, Smooth, Vascular, Cells (PMID 7679155)
- the compound results in decreased mitotic cell cycle, in Aorta, Muscle, Smooth, Vascular, Cells (PMID 7679155)
- the compound inhibits the reaction [Potassium Dichromate results in decreased NADH dehydrogenase activity], in Kidney (PMID 25245570)
- acetovanillone promotes the reaction [the compound inhibits the reaction [Cadmium Chloride results in increased NADPH dehydrogenase (quinone) activity]], in Heart (PMID 37002251)
- the compound inhibits the reaction [Cadmium Chloride results in increased NADPH dehydrogenase (quinone) activity], in Heart (PMID 37002251)
- the compound promotes the reaction [acetovanillone inhibits the reaction [Cadmium Chloride results in increased NADPH dehydrogenase (quinone) activity]], in Heart (PMID 37002251)
- the compound inhibits the reaction [Isoproterenol results in decreased negative regulation of blood pressure], in Heart (PMID 25496245)
- the compound inhibits the reaction [Doxorubicin results in increased negative regulation of catalase activity], in Serum (PMID 31066085)
- the compound results in increased negative regulation of cell population proliferation, in Neuroglia, Cell Line, Tumor (PMID 32668280)
- acetovanillone promotes the reaction [the compound inhibits the reaction [Cadmium Chloride results in increased negative regulation of glutathione biosynthetic process]], in Heart (PMID 37002251)
- the compound inhibits the reaction [Cadmium Chloride results in increased negative regulation of glutathione biosynthetic process], in Heart (PMID 37002251)
- the compound promotes the reaction [acetovanillone inhibits the reaction [Cadmium Chloride results in increased negative regulation of glutathione biosynthetic process]], in Heart (PMID 37002251)
- the compound results in increased negative regulation of Ras protein signal transduction, in Aorta, Muscle, Smooth, Vascular (PMID 25464244)
- the compound results in increased negative regulation of superoxide anion generation, in Aorta, Muscle, Smooth, Vascular (PMID 25464244)
- the compound inhibits the reaction [Cadmium Chloride results in increased negative regulation of superoxide dismutase activity], in Heart (PMID 37002251)
- the compound inhibits the reaction [Cadmium Chloride results in decreased neutrophil homeostasis], in Blood (PMID 37002251)
- the compound promotes the reaction [acetovanillone inhibits the reaction [Cadmium Chloride results in decreased neutrophil homeostasis]], in Blood (PMID 37002251)
- the compound inhibits the reaction [[Aspirin affects nitric oxide metabolic process] which results in increased abundance of Nitrogen Oxides], in Stomach (PMID 32295429)
- acetovanillone promotes the reaction [the compound inhibits the reaction [Cadmium Chloride results in increased peroxidase activity]], in Heart (PMID 37002251)
- the compound inhibits the reaction [Cadmium Chloride results in increased peroxidase activity], in Heart (PMID 37002251)
- the compound promotes the reaction [acetovanillone inhibits the reaction [Cadmium Chloride results in increased peroxidase activity]], in Heart (PMID 37002251)
- the compound inhibits the reaction [Doxorubicin results in increased positive regulation of apoptotic process], in Heart (PMID 26036690)
- the compound inhibits the reaction [Isoproterenol results in increased positive regulation of cardiac muscle contraction], in Heart (PMID 25496245)
- the compound results in increased positive regulation of glutathione peroxidase activity, in Aorta, Muscle, Smooth, Vascular (PMID 25464244)
- acetovanillone promotes the reaction [the compound inhibits the reaction [Cadmium Chloride results in increased positive regulation of inflammatory response]], in Heart (PMID 37002251)
- the compound inhibits the reaction [Cadmium Chloride results in increased positive regulation of inflammatory response], in Heart (PMID 37002251)
- the compound promotes the reaction [acetovanillone inhibits the reaction [Cadmium Chloride results in increased positive regulation of inflammatory response]], in Heart (PMID 37002251)
- acetovanillone promotes the reaction [the compound inhibits the reaction [Cadmium Chloride results in increased positive regulation of muscle cell apoptotic process]], in Heart (PMID 37002251)
- the compound inhibits the reaction [Cadmium Chloride results in increased positive regulation of muscle cell apoptotic process], in Heart (PMID 37002251)
- the compound promotes the reaction [acetovanillone inhibits the reaction [Cadmium Chloride results in increased positive regulation of muscle cell apoptotic process]], in Heart (PMID 37002251)
- acetovanillone promotes the reaction [the compound inhibits the reaction [Cadmium Chloride results in increased positive regulation of necroptotic process]], in Heart (PMID 37002251)
- the compound inhibits the reaction [Cadmium Chloride results in increased positive regulation of necroptotic process], in Heart (PMID 37002251)
- the compound promotes the reaction [acetovanillone inhibits the reaction [Cadmium Chloride results in increased positive regulation of necroptotic process]], in Heart (PMID 37002251)
- the compound inhibits the reaction [Doxorubicin results in increased positive regulation of reactive oxygen species biosynthetic process], in Serum (PMID 31066085)
- [[Oxygen deficiency co-treated with Glucose deficiency] results in increased positive regulation of response to drug] which results in increased susceptibility to the compound, in Myocytes, Cardiac, Cell Line (PMID 29122578)
- [[Oxygen deficiency co-treated with Glucose deficiency] results in increased positive regulation of response to drug] which results in increased susceptibility to the compound, in Heart Ventricles, Myocytes, Cardiac, Cells, Cultured (PMID 29122578)
- the compound results in increased positive regulation of superoxide dismutase activity, in Aorta, Muscle, Smooth, Vascular (PMID 25464244)
- Angiotensin-Converting Enzyme Inhibitors promotes the reaction [the compound results in decreased regulation of blood pressure], in Cardiovascular System (PMID 19013753)
- the compound results in decreased regulation of blood pressure, in Cardiovascular System (PMID 11239367, 19013753)
- the compound results in decreased regulation of heart rate, in Cardiovascular System (PMID 11239367)
- Angiotensin-Converting Enzyme Inhibitors promotes the reaction [the compound results in decreased regulation of organ growth], in Heart Ventricles (PMID 19013753)
- the compound results in decreased regulation of organ growth, in Heart Ventricles (PMID 19013753)
- the compound inhibits the reaction [Doxorubicin results in decreased regulation of systemic arterial blood pressure], in Cardiovascular System (PMID 26036690)
- the compound inhibits the reaction [Doxorubicin results in increased response to oxidative stress], in Myocytes, Cardiac, Cell Line (PMID 15380674)
- the compound inhibits the reaction [Hydrogen Peroxide results in increased response to oxidative stress], in Myocytes, Cardiac (PMID 15670758)
- the compound results in decreased response to oxidative stress, in Myocardium (PMID 20452391)
- the compound results in decreased response to oxidative stress, in Kidney (PMID 20452391)
- the compound results in decreased response to oxidative stress, in Heart, Mitochondria (PMID 16501300)
- the compound affects response to xenobiotic stimulus, in Microsomes, Liver (PMID 39643151)
- [the compound affects response to xenobiotic stimulus] which affects the metabolism of Rivaroxaban, in Microsomes, Liver (PMID 39643151)
- the compound inhibits the reaction [Potassium Dichromate results in decreased succinate dehydrogenase activity], in Kidney (PMID 25245570)
- the compound inhibits the reaction [Aspirin results in decreased superoxide dismutase activity], in Gastric Mucosa (PMID 32295429)
- the compound inhibits the reaction [Isoproterenol results in decreased superoxide dismutase activity], in Plasma (PMID 25496245)
- the compound inhibits the reaction [Potassium Dichromate results in decreased superoxide dismutase activity], in Kidney (PMID 25245570)

Compound: Carvedilol (MeSH D000077261)
